Pathway: glycolysis
Organism: Staphylococcus aureus (strain Newman)

Class: Carbohydrate degradation

Sub-pathway: D-glyceraldehyde 3-phosphate and glycerone phosphate from D-glucose
Step 2 of 4: Glucose-6-phosphate isomerase, gene pgi (NWMN_0833), UniProt A6QFH3, EC 5.3.1.9
  alpha-D-glucose 6-phosphate = beta-D-fructose 6-phosphate [RHEA:11816]
  Location: Cytoplasm
  Function: Catalyzes the reversible isomerization of glucose-6-phosphate to fructose-6-phosphate.
  Evidence for the pathway: by sequence model
Step 3 of 4: ATP-dependent 6-phosphofructokinase, gene pfkA (NWMN_1593), UniProt A6QHN3, EC 2.7.1.11
  beta-D-fructose 6-phosphate + ATP = beta-D-fructose 1,6-bisphosphate + ADP + H(+) [RHEA:16109]
  Cofactors: Mg(2+)
  Regulation: Allosterically activated by ADP and other diphosphonucleosides, and allosterically inhibited by phosphoenolpyruvate.
  Location: Cytoplasm
  Evidence for the pathway: by sequence model
Step 4 of 4: Fructose-bisphosphate aldolase class 1, gene fda (NWMN_2503), UniProt A6QK93, EC 4.1.2.13
  beta-D-fructose 1,6-bisphosphate = D-glyceraldehyde 3-phosphate + dihydroxyacetone phosphate [RHEA:14729]
  Evidence for the pathway: by sequence model

Sub-pathway: D-glyceraldehyde 3-phosphate from glycerone phosphate
Step 1 of 1: Triosephosphate isomerase, gene tpiA (NWMN_0743), UniProt A6QF83, EC 5.3.1.1
  D-glyceraldehyde 3-phosphate = dihydroxyacetone phosphate [RHEA:18585]
  Location: Cytoplasm
  Function: Involved in the gluconeogenesis. Catalyzes stereospecifically the conversion of dihydroxyacetone phosphate (DHAP) to D-glyceraldehyde-3-phosphate (G3P).
  Evidence for the pathway: by sequence model

Sub-pathway: pyruvate from D-glyceraldehyde 3-phosphate
Step 2 of 5: Phosphoglycerate kinase, gene pgk (NWMN_0742), UniProt A6QF82, EC 2.7.2.3
  (2R)-3-phosphoglycerate + ATP = (2R)-3-phospho-glyceroyl phosphate + ADP [RHEA:14801]
  Location: Cytoplasm
  Evidence for the pathway: by sequence model
Step 3 of 5: 2,3-bisphosphoglycerate-dependent phosphoglycerate mutase, gene gpmA (NWMN_2315), UniProt A6QJQ5, EC 5.4.2.11
  (2R)-2-phosphoglycerate = (2R)-3-phosphoglycerate [RHEA:15901]
  Function: Catalyzes the interconversion of 2-phosphoglycerate and 3-phosphoglycerate.
  Evidence for the pathway: by sequence model
Step 4 of 5: Enolase, gene eno (NWMN_0745), UniProt A6QF85, EC 4.2.1.11
  (2R)-2-phosphoglycerate = phosphoenolpyruvate + H2O [RHEA:10164]
  Cofactors: Mg(2+)
  Location: Cytoplasm. Secreted. Cell surface
  Function: Catalyzes the reversible conversion of 2-phosphoglycerate (2-PG) into phosphoenolpyruvate (PEP). It is essential for the degradation of carbohydrates via glycolysis.
  Evidence for the pathway: by sequence model
